Outlines of the pathways studied
An evolutionary and functional assessment of regulatory network motifs. Aurélien Mazurie, et al. Genome Biol. 2005;6(4):R35-R35. PMC1088963, Figure 4

Outlines of the pathways studied. (a) Methionine (MET); (b) nitrogen catabolite repression (NCR); (c) pseudohypal growth/mating (HYPE); (d) regulation of early meiotic genes (CCYCLE); (e) pleiotropic drug resistance (PDR). The sub-networks enlarged from Figure 2, with the identified motifs within the pathway drawn from the interaction databases, are shown on the left (colors and conventions are the same as in Figure 2). A schematic representation of the regulation mechanisms for the same pathways, based on the present experimental knowledge as discussed in the text, is shown on the right. Full lines represent transcriptional regulation, dashed lines non-transcriptional regulation, and wavy lines transformations and syntheses. Arrowheads, positive regulation; lines ending in a terminal bar, negative regulation.

Text mining of the figure suggests these Homo sapiens genes: MAPK11, MAPK1, MAPK14, GPR162, MAPK9, MET, MAPK12, MAPK8, MAPK10, MAPK3, MAPK13
